Relations of Homo sapiens GPD2 in Comparative Toxicogenomics Database, through Pathway Commons
Pathway Commons computed the links between genes from records about chemicals. Many just mean that two genes share a chemical or a treatment in the cited papers.

GPD2 has its expression controlled by FGF2 [PMID 37664457].
GPD2 has its state changed by OGA.
GPD2 is affected by (-)-demecolcine [PMID 23649840]; 1-chloro-2,4-dinitrobenzene; 4,4'-sulfonyldiphenol [PMID 34186270]; Arsenic [PMID 25304211]; Arsenic Trioxide [PMID 22521957]; FR900359 [PMID 37730182]; N(alpha)-methyl-L-tryptophan [PMID 31054353]; Resveratrol [PMID 23557933]; Vincristine [PMID 23649840]; acrylamide [PMID 28959563, 32763439]; aflatoxin B1 [PMID 20106945, 27153756]; aristolochic acid A [PMID 33212167]; benzo[a]pyrene [PMID 22228805, 27901495, 32234424]; bisphenol A [PMID 31601247]; cadmium dichloride [PMID 24527689]; clozapine [PMID 34122009]; cobalt dichloride [PMID 17553155]; coumestrol [PMID 19167446]; cyclosporin A [PMID 20106945]; enzyme inhibitor [PMID 23301498]; fulvestrant [PMID 31601247]; hydroquinone O-beta-D-glucopyranoside [PMID 17103032]; ivermectin [PMID 32959892]; lead(0) [PMID 28903495]; methotrexate [PMID 21678067].
GPD2 is affected by sodium arsenite [PMID 22714537, 29361514]; testosterone [PMID 19693291, 33359661]; trichostatin A [PMID 28542535]; troglitazone [PMID 11162573]; valproic acid [PMID 23179753, 25716160, 27188386, 29154799, 29501571, 37505509].